Reaction: (Z)-but-2-enal (MNXM1364432) + NADPH (MNXM738702) = butan-1-ol (MNXM3230) + NADP(+) (MNXM5)
Not balanced or not checked.
Compounds:
- (Z)-but-2-enal (MNXM1364432; metacycM:CPD-7600), C4H6O, charge 0, SMILES C/C=C\C=O
- NADPH (MNXM738702; chebi:57783), C21H26N7O17P3, charge -4, SMILES NC(=O)C1=CN([C@@H]2O[C@H](COP(=O)([O-])OP(=O)([O-])OC[C@H]3O[C@@H](N4C=NC5=C4N=CN=C5N)[C@H](OP(=O)([O-])[O-])[C@@H]3O)[C@@H](O)[C@H]2O)C=CC1
- butan-1-ol (MNXM3230; chebi:28885), C4H10O, charge 0, SMILES CCCCO
- NADP(+) (MNXM5; chebi:58349), C21H25N7O17P3, charge -3, SMILES NC(=O)C1=CC=C[N+]([C@@H]2O[C@H](COP(=O)([O-])OP(=O)([O-])OC[C@H]3O[C@@H](N4C=NC5=C4N=CN=C5N)[C@H](OP(=O)([O-])[O-])[C@@H]3O)[C@@H](O)[C@H]2O)=C1

The same reaction in each source database:
- ModelSEED: NADP + n-Butanol = NADPH + 3 H+ + (Z)-but-2-enal

Names: alcohol dehydrogenase [NAD(P)+]; ALCOHOL-DEHYDROGENASE-NADP+-RXN.c.metaexp.BUTANOL_CPD-7600_NADP_NADPH; alcohol dehydrogenase [NAD(P)]; alcohol:NAD(P)+ oxidoreductase; aldehyde reductase (NADPH/NADH); retinal reductase; alcohol dehydrogenase [NAD(P)(+)]
EC numbers: 1.1.1.71 (alcohol dehydrogenase [NAD(P)(+)])
Source identifiers: ModelSEED rxn35742
MetaNetX MNXR181078
